# GPCR
Type: protein family
Organism: Homo sapiens
Identifier: SIGNOR-PF33

Targets:
1. GPCR (protein family) up-regulates GNAI1. PMID 23994464
2. GPCR (protein family) up-regulates the activity of GNA13 by binding. PMID 31160049
3. GPCR (protein family) up-regulates the activity of GNAI1 by binding. PMID 31160049
4. GPCR (protein family) up-regulates the activity of GNB/GNG (complex) by binding. PMID 23994464